VKR signaling pathways
Venus Kinase Receptors: Prospects in Signaling and Biological Functions of These Invertebrate Kinases. Colette Dissous, et al. Front Endocrinol (Lausanne). 2014;5:72. PMC4026697, F3

VKR signaling pathways. Closure of VFT extracellular domains upon binding of arginine ligand promotes and reinforces receptor dimerization inducing kinase activation and autophosphorylation of VKR. Phosphotyrosines can bind different partners for the transduction of conserved RTK signaling pathways, such as the PI3K/AKT/mTOR pathway involved in protein synthesis and the Ras/MAPK ERK pathway important for cell growth and proliferation. Moreover, activated VKRs could activate through the specific binding of Shb (SH2-containing protein), the alternative JNK pathway to contribute in concert with Rho1, MEK7, and PP2C to cytoskeleton rearrangement and oocyte maturation. Phosphorylation of AKT, p70S6K, ERK, and JNK (circled in red) was confirmed in VKR-expressing Xenopus oocytes ().

Candidate Homo sapiens genes, from OCR of the figure and alias matching: PDK1, SHB, GRB2, MTOR
